Intracellular signalling pathways of vitamin A
Vitamin A Deficiency and the Lung. Joaquín Timoneda, et al. Nutrients. 2018 Sep;10(9):1132. PMC6164133, F1

Intracellular signalling pathways of vitamin A. (A) Nuclear receptor signalling pathway. In blood, hydrophobic retinol (ROH) is bound by retinol-binding protein (RBP4) and transthyretin (TTR) and retinoic acid (RA) is bound to albumin. They enter the cell through membrane diffusion or ROH via the membrane transporter stimulated by RA (STRA6). Inside the cell, ROH is found in cytosol bound to cellular retinol binding protein (CRBP), metabolized into retinaldehyde (RAL), which is irreversibly converted into RA. Intracellular RA is transported by cellular retinoic acid binding proteins (CRABP) or fatty acid binding protein 5 (FABP5) and it can be degraded by CYP26 or translocated to the nucleus, where it binds and activates nuclear receptors. If transported by CRABP it binds nuclear retinoid acid receptors (RARs), whilst in association to FABP5 it binds peroxisome proliferation-activated receptor β/δ (PPARβ/δ), activating the transcription of specific target genes; (B) RA extranuclear effects. In response to RA, a subpopulation of RARα and RARγ present in membrane lipid rafts activates kinase cascades. In neuronal cells, extracellular signal-regulated kinase (ERK) phosphorylation is mediated through RARγ in association with sarcome (Src) kinase, whereas in other cellular subtypes RARα is the effector of the transduction cascade through p38 mitogen-activated protein kinase (p38MAPK) or ERK signalling. Activated p38MAPK and Erks translocate to the nucleus where they phosphorylate several targets, being mitogen- and stress-activated protein kinase (MSK1) a good candidate. Plasma ROH, bound to RBP4, binds to the cell receptor STRA6 which phosphorylates and activates Janus kinases2/signal transducers and activators of transcription 5 (JAK2/STAT5) signalling pathway. This phosphorylated STAT5 translocates into the nucleus where it regulates gene expression of target genes.

Possible Homo sapiens genes, matched automatically to the figure's text: RBP4, TTR, STRA6, FABP5, SRC, RARA, JAK2
